mutildienyl diphosphate (cpd38185) in ModelSEED biochemistry

formula C20H33O7P2, charge -3; SMILES C=C(C)[C@]12CCC[C@H]1[C@](C)(CC/C(C)=C/COP(=O)([O-])OP(=O)([O-])[O-])[C@H](C)CC2; InChIKey QAQWSQUHPLKXKY-BYQVLKJJSA-K

ChEBI 142454

Formed in:
- Geranylgeranyl diphosphate => mutildienyl diphosphate (rxn50426)
Consumed in:
- H2O + mutildienyl diphosphate <=> PPi + premutilin (rxn54376)